Caption: Schematic representation of amino acid metabolism in different cell types. Cancer cells (CCs: orange), cancer-associated fibroblasts (CAFs: brown), myeloid-derived suppressor cells (MDSCs: purple), as well as M2 macrophages (blue) show increased expression of arginase, depleting the surrounding environment of arginine, which is essential for TCR activation in T cells (green). Ornithine coming from arginase metabolism also dampens T cell activation. Moreover, increased expression of indoleamine-2,3-dioxygenase (IDO) in CC and MDSCs favors catabolism of tryptophan into kyneurine, with immune suppressive effects. In addition, overexpression of GLS via HIF/c-Myc regulation in CA, CAFs, MDSCs, and endothelial cells (ECs: pink) generates glutamate, which is used to replenish intermediates of the TCA cycle, favoring FA synthesis from citrate.
Paper: Hypoxia Pathway Proteins As Central Mediators of Metabolism in the Tumor Cells and Their Microenvironment. Sundary Sormendi, et al. Front Immunol. 2018;9:40. PMC5796897, Figure 4
Pathway figure: Amino acid metabolism in different cell types
